PI3K/AKT signaling pathway activated by 3Alpha-diol
5α-androstane-3α,17β-diol selectively activates the canonical PI3K/AKT pathway: a bioinformatics-based evidence for androgen-activated cytoplasmic signaling. Mikhail G. Dozmorov, et al. Genomic Med. 2007 Sep;1(3-4):139-146. PMC2269037, Fig. 3

PI3K/AKT signaling pathway activated by 3α-diol. Networks of PI3K/AKT signaling pathway are shown. Genes that are up- or down-regulated by 3α-diol are marked by gradient fill, whereas genes that are not regulated by 3α-diol are marked as gray color. Genes that are not colored indicate the absence of these genes in the membrane array

Possible Homo sapiens genes, matched automatically to the figure's text: PTEN, BAD, TSC2, RHEB, EIF4E
